DTTP biosynthesis in Acinetobacter baumannii (strain AB0057)

Class: Pyrimidine metabolism

Member: Thymidylate synthase, gene thyA (AB57_0541), UniProt B7I4U0, EC 2.1.1.45
  dUMP + (6R)-5,10-methylene-5,6,7,8-tetrahydrofolate = 7,8-dihydrofolate + dTMP [RHEA:12104]
  Location: Cytoplasm
  Function: Catalyzes the reductive methylation of 2'-deoxyuridine-5'-monophosphate (dUMP) to 2'-deoxythymidine-5'-monophosphate (dTMP) while utilizing 5,10-methylenetetrahydrofolate (mTHF) as the methyl donor and reductant in the reaction, yielding dihydrofolate (DHF) as a by-product. This enzymatic reaction provides an intracellular de novo source of dTMP, an essential precursor for DNA biosynthesis.
  Evidence for the pathway: by sequence model
